A compound

[Properties]
* Formula: C18H32O4
* Exact mass: 312.2301
* Mol weight: 312.44

[Reactions]
* 8(R)-HPODE <=> this compound (R07062, EC 5.4.4.6)

[Pathways]
* Linoleic acid metabolism (map00591)

[Classification]
* Lipids > FA  Fatty acyls > FA01 Fatty Acids and Conjugates > FA0105 Hydroxy fatty acids
* Lipids > FA  Fatty acyls > FA02 Octadecanoids > FA0200 Other Octadecanoids

Name of this compound: (7S,8S)-DiHODE
KEGG compound C07354
Also called: (9Z,12Z)-(7S,8S)-Dihydroxyoctadeca-9,12-dienoic acid; (7S,8S,9Z,12Z)-7,8-Dihydroxyoctadeca-9,12-dienoate

[Cross-references]
* CAS: 143288-65-7
* PubChem: 9559
* ChEBI: 15658
* LIPIDMAPS: LMFA02000224
* KNApSAcK: C00000399
* J-GLOBAL: J992.156G
